# ZNF430
Organism: Homo sapiens
Identifier: Q9H8G1
Protein name: Zinc finger protein 430

Regulation collected from pathway and interaction resources:
AR (Androgen receptor) regulates transcription of ZNF430 [HTRIdb; PMID 20610535]

Intercellular roles and location: intracellular